PTK2 (Homo sapiens): relations recorded in Comparative Toxicogenomics Database (part 3 of 3)
This database curates links between chemicals and genes. Its gene-to-gene pairs are inferred by rule, often only because both genes are linked to the same chemical, so the cited papers may not show a direct effect.

PTK2 is affected by benzene [PMID 15826604, 33064461]; benzene-1,2,4-triol [PMID 23776099]; benzo[a]pyrene [PMID 19041363, 19874837, 20064835, 20106945, 20624995, 21632981 and 7 more]; benzo[a]pyrene diol epoxide I [PMID 19150397, 28529061]; benzo[e]pyrene [PMID 18586875, 19899995, 19959636]; benzoates [PMID 29472718]; benzophenanthridine [PMID 23117580]; benzyl isothiocyanate [PMID 33880814]; berberine [PMID 20656010]; beta-Elemonic acid [PMID 33878321]; beta-carotene [PMID 17051425, 17618090, 26733226]; beta-hexachlorocyclohexane [PMID 15064155]; beta-ionone [PMID 17618090]; beta-tocopherol [PMID 12450566]; betulinic acid [PMID 20026015, 22260869, 26772157, 29454615]; biochanin A [PMID 12791511]; bis(2-chloroethyl) sulfide [PMID 9665388, 11886524, 12482751, 16738803, 19560481, 20226831]; bis(2-ethylhexyl) phthalate [PMID 21864672, 22155658, 24646702, 28571686, 37406783]; bisphenol A [PMID 11403899, 12402979, 14754635, 14975756, 16684133, 16756374 and 39 more]; bisphenol F [PMID 30582956, 31388671, 31601247, 33916708, 36387888]; blebbistatin [PMID 18718759]; bleomycin A5 [PMID 21040473]; borrelidin [PMID 14563161]; bortezomib [PMID 15070698, 15173093, 15514602, 15930312, 16357177, 16675587 and 21 more]; brassinin [PMID 24747292].
PTK2 is affected by brassinolide [PMID 17557751]; brazilin [PMID 28063998]; brefeldin A [PMID 20150630, 20493918]; brucine [PMID 16443926, 17449162, 21684292]; bucladesine [PMID 10697531]; budesonide [PMID 11734450]; bufalin [PMID 23949904, 27444971]; buprofezin [PMID 36287832]; bupropion [PMID 21354251]; busulfan [PMID 17264767, 18339423, 19732952]; butein [PMID 24931875, 35130734]; butylated hydroxyanisole [PMID 14981915, 16407847, 16756374]; butyric acid [PMID 15103026]; cadmium atom [PMID 15254339, 16478757, 16635015, 16728380, 16780805, 16809017 and 14 more]; cadmium dichloride [PMID 16264267, 16339863, 16478757, 16597613, 16728380, 16809017 and 28 more]; cadmium molecular entity [PMID 25684395]; cafestol [PMID 21334318]; caffeine [PMID 12378022, 12395097, 18201823, 21229324, 35688186]; cajanol [PMID 20638373]; calciol [PMID 24451003]; calcitriol [PMID 21933904]; calcium carbonate [PMID 24412303]; camptothecin [PMID 15862279, 15958570, 16263807, 16273314, 16962673, 19339209 and 8 more]; cannabidiol [PMID 34269108, 34302491]; capillarisin [PMID 24333736].
PTK2 is affected by capivasertib [PMID 26853465]; capsaicin [PMID 11275362, 17295509, 17306913, 17442041, 17505005, 18405923 and 12 more]; carbamate ester [PMID 19455394]; carbamazepine [PMID 24352538, 24752500, 25979313]; carbendazim [PMID 30851412]; carboplatin [PMID 15996812, 22302033]; carfilzomib [PMID 30818834]; carmustine [PMID 18590702]; carnosic acid [PMID 23239002, 26686574]; carnosine [PMID 30802477]; carvacrol [PMID 23146755]; carvedilol [PMID 10728402]; carvone [PMID 37059214]; casticin [PMID 29098808]; catechol [PMID 20347921, 23776099]; celecoxib [PMID 10753955, 12824303, 15688368, 17201140, 17466271, 17510421 and 4 more]; cerivastatin [PMID 15705602, 16470222]; cetrorelix [PMID 17268770, 21062912]; chelator [PMID 30911355]; chenodeoxycholic acid [PMID 14976352, 16573382]; chitosan [PMID 25542178]; chlorambucil [PMID 11675354]; chloramphenicol [PMID 15905168]; chloroacetaldehyde [PMID 16267686, 17035713]; chloropropylate [PMID 15064155].
PTK2 is affected by chloroquine [PMID 23799852, 25078063, 26853465]; chlorothalonil [PMID 34549778]; chlorpyrifos [PMID 18996166, 19167454, 22714038, 26198043, 26210949, 27941166 and 3 more]; cholesterol [PMID 35385781]; chondroitin sulfate [PMID 17879260]; chromium molecular entity [PMID 19406221]; chromium(6+) [PMID 15966574, 16166740, 19459161, 19556603, 22710416, 24374135 and 5 more]; chrysazin [PMID 21126053]; chrysene [PMID 21571051]; chrysin [PMID 20457140, 21515303, 30578657]; cidofovir anhydrous [PMID 11697818]; cilostazol [PMID 20131233, 35920412]; cimetidine [PMID 16723495, 17273750, 20127008]; cinnamaldehyde [PMID 15566391, 16343908]; ciprofloxacin [PMID 11832715, 11875713, 12632069, 30273099]; cisplatin [PMID 10663630, 12565868, 12709826, 14512787, 14727531, 15863139 and 71 more]; citric acid [PMID 16624386]; cladribine [PMID 9689121, 11672427, 12948851, 21679466]; clavulone II [PMID 15920677]; clionasterol [PMID 14612938]; clofarabine [PMID 24924397, 25408576]; clomipramine [PMID 22700542, 28482088]; cloxacillin [PMID 30876886]; clozapine [PMID 22700542, 24709159, 34122009, 34935985]; cobalt atom [PMID 21501578, 28024936].
PTK2 is affected by cobalt dichloride [PMID 11078377, 16374551, 18442013, 19156866, 21687937, 21804221 and 7 more]; cocaine [PMID 12629581]; colforsin daropate hydrochloride [PMID 20131233, 31278978]; colistin [PMID 35378205]; copper(II) chloride [PMID 16339863, 18056745, 20435356, 21035945, 22954531, 29803612]; copper(II) oxide [PMID 22954531]; copper(II) sulfate [PMID 17640809, 21765606]; cordycepin [PMID 21310227, 21933677, 36299321]; coumestrol [PMID 16118406]; crizotinib [PMID 23707608]; crocidolite asbestos [PMID 19783790, 22608188, 23937860, 24130165, 25351596]; crocin-1 [PMID 32886819, 35085590]; cudraflavone B [PMID 23881456]; curcumin [PMID 15095415, 17041101, 17096185, 17332930, 17351913, 17363495 and 14 more]; cycloheximide [PMID 12760867, 12925536, 14502240, 15685448, 15860571, 22343715]; cyclophosphamide [PMID 16675587]; cyclosporin A [PMID 11032765, 12871656, 15207740, 15548389, 16443926, 17166486 and 8 more]; cypermethrin [PMID 21840035, 29945211, 30801904, 33412942]; cytarabine [PMID 12780785, 12781215, 16581899, 25003661]; cytochalasin D [PMID 28086195]; dactolisib [PMID 21372221]; daidzein [PMID 11403899, 12421874, 12791511, 16118406, 17266178, 18937077 and 4 more]; dantrolene [PMID 23022152]; daunorubicin [PMID 10766178, 12780785, 17699722, 17965967, 19698806, 25003661]; decabromodiphenyl ether [PMID 22485137].
PTK2 is affected by deguelin [PMID 19139008, 19336726, 22623043, 25322282, 26592500, 33512557]; delphinidin [PMID 15740068]; delta-hexachlorocyclohexane [PMID 15064155]; deltamethrin [PMID 21555338, 24217896, 27553674, 31841155]; demethoxycurcumin [PMID 19188863, 33582110]; demethoxyfumitremorgin C [PMID 28359723]; deoxycholic acid [PMID 16573382, 17644113, 20137712]; deoxynivalenol [PMID 15772366, 15976193, 19664677, 20937367, 22269384, 24394488 and 2 more]; desferrioxamine B [PMID 12540492, 14766669, 16374551, 23764342]; desipramine [PMID 18986328, 20549303]; dexamethasone [PMID 10200566, 11137978, 11319611, 11399061, 11734450, 14718643 and 10 more]; dexmedetomidine [PMID 18724006]; diacetylmonoxime [PMID 12530016]; diallyl disulfide [PMID 14522920, 17647244]; diallyl trisulfide [PMID 20055834, 21574149, 22595511, 23754639, 28741790, 31115753]; diarylheptanoid [PMID 19654927]; diazinon [PMID 23523949, 27920530]; dibenziodolium [PMID 12754411, 15331178, 26282491, 33577942]; dibenzo[a,l]pyrene [PMID 16269432]; dibenzoylmethane; dibutyl phthalate [PMID 28571686]; dichlorvos [PMID 16973328, 17640809, 17681413, 21784090, 22817663]; dichromium trioxide [PMID 21384495]; diclofenac [PMID 12826271, 14599462, 14609740, 16388830, 24752500, 24770551 and 3 more]; dicofol [PMID 15064155].
PTK2 is affected by dieckol [PMID 31291034]; dieldrin; diepoxybutane [PMID 14998682]; diethylstilbestrol [PMID 16924424, 19161236]; dihydroactinidiolide [PMID 33617922]; dihydrocapsaicin [PMID 18818525, 19139269]; dihydrosanguinarine [PMID 19346183]; diiodine [PMID 17173243]; diisobutyl phthalate [PMID 28571686]; dimethylarsinic acid [PMID 15276415, 19465042, 23994116]; dimethylarsinous acid [PMID 29774349, 30262279]; dioscin [PMID 22334414, 25111127]; diosgenin [PMID 35149085]; dioxygen [PMID 11042672, 11526447, 12892836, 15583868, 17468103, 18541227 and 7 more]; dipentyl phthalate [PMID 28571686]; dipyridamole [PMID 17303086, 22700542]; disodium selenite [PMID 12896980, 21215776]; disulfiram [PMID 17026967, 17079463, 24690739]; dithionite(2-) [PMID 33617922]; djalonensone [PMID 22001388]; docebenone [PMID 22308955]; docosahexaenoic acid [PMID 19116882, 19341237, 23523905]; donepezil hydrochloride [PMID 20522977]; dopamine [PMID 17136323, 18194434, 19410601, 22987761, 23377617]; doramapimod [PMID 28629242].
PTK2 is affected by dorsomorphin [PMID 27188386, 35524978]; doxazosin [PMID 12771931, 15221243]; doxorubicin [PMID 10766178, 11502879, 11779855, 12379319, 12628736, 12714334 and 97 more]; drimenol [PMID 30935903]; dronedarone [PMID 23135547]; ebselen [PMID 23649643]; echinacoside [PMID 27432061]; edaravone [PMID 25684395]; ellagic acid [PMID 22386815, 23811531]; ellipticine [PMID 16027529]; emodin [PMID 19161236, 23848338]; endosulfan [PMID 9860891, 14975756, 15064155, 17189834, 20361990, 22677888 and 7 more]; endrin [PMID 26139245]; entinostat [PMID 21041383, 25068794]; enzacamene [PMID 12765243]; equol [PMID 16118406, 18973749, 23857583]; ergocristine [PMID 21295106]; ergosine [PMID 21295106]; ergosterol peroxide [PMID 20100469]; ergotamine [PMID 21295106]; erlotinib hydrochloride [PMID 25895606]; erythromycin A [PMID 30876886]; esculetin [PMID 24995577, 26388407]; estrone [PMID 22700542]; ethanol [PMID 10198341, 12700235, 14598302, 15146544, 16237857, 16317704 and 13 more].
PTK2 is affected by ethion [PMID 15064155]; ethyl methanesulfonate [PMID 23649840]; ethylene glycol bis(2-aminoethyl)tetraacetic acid [PMID 19837105, 20020783]; etodolac [PMID 16046235, 16104877]; etoposide [PMID 8840993, 10759716, 12871656, 15924153, 16364925, 16844113 and 15 more]; eugenol [PMID 25455450]; everolimus [PMID 28258630]; farnesol [PMID 10733934]; farnesyl pyrophosphate [PMID 18766339]; fenarimol [PMID 15064155, 26812056]; fenhexamid [PMID 26812056]; fenofibrate [PMID 32730863]; fenpyroximate [PMID 30818834, 35580743, 36933581]; ferric oxide [PMID 33554279]; ferruginol [PMID 30086653]; fingolimod hydrochloride [PMID 29654831]; fipronil [PMID 17084830, 21296133, 21621551, 22421270]; fisetin [PMID 21964635, 28181380]; flame retardant [PMID 19356805, 22547355]; flavone [PMID 15289867, 15800915]; flavones [PMID 20674374]; flavonol [PMID 27600294]; flavonols [PMID 28235426]; flecainide [PMID 22700542]; fluazinam [PMID 21907236].
PTK2 is affected by flubendazole [PMID 30075109]; flucloxacillin [PMID 30876886]; fludioxonil [PMID 26812056]; flunitrazepam; fluorometholone [PMID 35264022]; fluorotelomer alcohol [PMID 17603182]; fluoxastrobin [PMID 30818834]; fluoxetine [PMID 19135049, 22700542, 28482088]; fluticasone [PMID 15536434]; fluvoxamine [PMID 22700542]; folic acid [PMID 23219837, 25841994, 31447676]; formaldehyde [PMID 20347000, 20448356, 23649840, 27339418]; formononetin [PMID 23867903]; fraxetin [PMID 15996779]; fructose [PMID 32730863]; fulvestrant [PMID 15103026, 15171712, 17692514, 17935960, 19654927, 22989670 and 4 more]; furazolidone [PMID 26687534]; gadolinium trichloride [PMID 19184457]; galangin [PMID 23535185, 25268046]; gallic acid [PMID 24726691, 34408198]; gallium atom [PMID 21194614]; gamma-linolenic acid [PMID 16857180]; gamma-tocopherol [PMID 15596715]; garcinol [PMID 16052481, 27481098]; gedunin [PMID 21381696].
PTK2 is affected by gefitinib [PMID 33132241]; geldanamycin [PMID 9973544, 12115584, 12530016, 12811834, 14576064, 24998639]; gemcitabine [PMID 12479703, 15476743, 16153448, 17159604, 18089714, 22348037 and 3 more]; geneticin [PMID 15241557]; genistein [PMID 11403899, 12421874, 12791511, 16118406, 16924424, 17132221 and 15 more]; geraniol [PMID 21371438, 24875281]; geranylgeraniol [PMID 9175767]; ginsenoside Rb1 [PMID 19781563]; ginsenoside Rg1 [PMID 24386346]; glabridin [PMID 36029289]; glimepiride [PMID 33652124]; glutathione [PMID 12140745, 14660655, 17640567, 18594523, 21300145]; glyburide [PMID 33652124]; glycochenodeoxycholic acid [PMID 12873810, 15767249, 16322111, 19837105, 20020783, 23300732 and 1 more]; glycyrrhizinic acid [PMID 35844403]; gold molecular entity [PMID 20209498]; gossypol [PMID 19825521]; griseofulvin [PMID 23329179]; guaiazulene [PMID 20854889]; guggulsterone [PMID 17475222]; halothane [PMID 18215454]; harmalol [PMID 27590872]; helenalin [PMID 16024638]; heparin [PMID 16556679]; heptachlor [PMID 15064155, 26139245].
PTK2 is affected by herbicide [PMID 19105591, 19539684, 22337346, 24719846]; heterocyclic compound [PMID 19014919]; hexachlorocyclohexane [PMID 15064155, 26139245]; hexadecanoic acid [PMID 17194744, 22700542, 32730863, 34979142]; homocysteine [PMID 16715183, 19343037, 20305681, 21237187, 31885769]; hyaluronic acid [PMID 17879260]; hydrogen peroxide [PMID 11181820, 11329530, 12177198, 12472888, 12642403, 14505808 and 49 more]; hydrolysable tannin [PMID 19490839]; hydroquinone [PMID 15816534, 20946948, 22960397, 23776099, 26056850]; hydroxychloroquine [PMID 16734620]; hydroxysafflor yellow A [PMID 37001609]; hydroxytyrosol [PMID 21777647]; hydroxyurea [PMID 10697531]; hyperforin [PMID 30481499]; hypoxanthine [PMID 21396949]; icariside II [PMID 19289254]; idarubicin [PMID 17965967, 18438337]; ifosfamide; imatinib methanesulfonate [PMID 12135670, 12231544, 17915318]; imipramine [PMID 22700542]; imiquimod [PMID 12902443, 31383729]; indole-3-methanol [PMID 16082211]; indometacin [PMID 10192188, 11005569, 11043455, 12037131, 12485869, 15812552 and 8 more]; inuviscolide [PMID 17919456]; ionomycin [PMID 12165276, 29803841].
PTK2 is affected by irigenin [PMID 34600870]; irinotecan [PMID 11751522, 16080519, 16432164, 18927307, 22898888]; iron(2+) sulfate (anhydrous) [PMID 17879260, 33554279]; isoliquiritigenin [PMID 15729620, 16158945]; isoniazide [PMID 20433247]; isoprenaline [PMID 17136323]; isoquercitrin [PMID 26109002]; isovitexin 8-C-beta-glucoside [PMID 30099686]; ivermectin [PMID 32959892]; jaceosidin [PMID 27729209]; kaempferol [PMID 16118406, 18937077]; kahweol [PMID 30205135, 31306736]; kenpaullone [PMID 21296133]; ketamine [PMID 17920787, 19001360, 24646706]; ketoconazole [PMID 17936189, 19631732]; kresoxim-methyl [PMID 30818834]; kurarinol [PMID 24997323]; lansoprazole [PMID 12530016]; lapatinib [PMID 37788138]; latrunculin A [PMID 16723733]; lead diacetate [PMID 22033380, 23318731, 26498409, 27236077, 32116774]; lead(0) [PMID 28903495, 30738203]; leptophos [PMID 15064155]; levofloxacin [PMID 30876886]; licoricidin [PMID 29782821, 37013980].
PTK2 is affected by lidocaine [PMID 17585225, 21047305]; lificiguat [PMID 19481069]; limonin [PMID 31702096]; linalool [PMID 28567457]; linsidomine [PMID 15686499, 16291239, 19038279]; lipopolysaccharide [PMID 9755104, 12878042, 16567187, 19130485, 20848084, 21477647 and 14 more]; liquiritigenin [PMID 25106122]; lithium chloride [PMID 19101580, 21296133]; lithocholic acid [PMID 21224350]; litreol [PMID 19007765]; loratadine [PMID 20570632, 22700542]; lovastatin [PMID 11720884, 12933658, 15180944, 15705602, 18034278, 18766339]; luteolin [PMID 15135307, 16140950, 16860978, 21074525, 21601631, 25448439 and 1 more]; luteolin 7-O-beta-D-glucoside [PMID 31381935]; lycopene [PMID 17051425]; lysophosphatidic acid [PMID 10537051, 11792571]; lysophosphatidylethanolamine analog [PMID 25125499]; magnesium atom [PMID 12209937]; magnesium dihydroxide [PMID 22075093]; magnesium oxide [PMID 27920530]; malic acid [PMID 24732427]; malvidin [PMID 15964118]; mancozeb [PMID 22824503]; maneb [PMID 22824503]; manganese(II) chloride [PMID 17483122, 19815061, 23764342, 24464479, 25416158, 28040552].
PTK2 is affected by mangiferin [PMID 21547680, 26996543, 37455591]; manumycin A [PMID 19409983]; masoprocol [PMID 10653524, 11470254, 15034932, 22308955]; mebendazole [PMID 30075109, 37473966]; mechlorethamine [PMID 16738803, 23649643]; meglumine amidotrizoate [PMID 17173243, 31173751]; melatonin [PMID 15800915, 16879318, 19012662, 19552762, 20130848, 21244482 and 2 more]; meloxicam [PMID 19709125, 35920412]; melphalan [PMID 16951922]; memantine [PMID 17996985, 19959636, 20347921]; menadione [PMID 19082730, 29141199]; mephedrone [PMID 32382956]; mercury dibromide [PMID 26272509]; mercury dichloride [PMID 12504520, 12505371, 15050407, 15150681, 15585371, 17363214 and 3 more]; metformin [PMID 15531508, 21388661]; methamphetamine [PMID 12050851, 12391261, 25127757, 32382956]; methiocarb [PMID 15064155]; methoxsalen; methoxyacetic acid [PMID 15103026, 18486176]; methoxychlor [PMID 14975756, 26139245]; methyl 4alpha-methylergost-8,24(28)-diene-3,11-dion-26-oate [PMID 20557081]; methyl caffeate [PMID 26415618]; methyl methanesulfonate [PMID 23649840]; methylarsonous acid [PMID 17520061, 19167414, 19465042, 20045430, 22015448, 29774349]; methylcobalamin [PMID 21237187].
PTK2 is affected by methylglyoxal [PMID 21793156, 25933243, 31254498]; methylmercury chloride [PMID 26272509, 28001369]; methylmercury compound [PMID 15150681, 16918248, 18597911, 20153410, 21300091, 21549813 and 2 more]; mevalonic acid [PMID 16470222, 16698853, 17428261, 18339080, 20427495]; microcystin-LR [PMID 21684301, 33977345, 35905885]; midostaurin [PMID 20570632]; mifepristone [PMID 12645856, 16525653, 17070682, 30217652]; minocycline [PMID 12930891, 14588118, 15159491, 15304547, 17872917]; mitomycin C [PMID 10960761, 15905168, 16186332, 17094455, 17530733, 19834285 and 1 more]; mitoxantrone [PMID 8840993, 12948851, 16215684, 22700542, 32894303]; molybdenum atom [PMID 26391003]; monensin A [PMID 20799912]; mono(2-ethylhexyl) phthalate [PMID 12927354, 19720108, 23360888, 24706461]; monobenzyl phthalate [PMID 28571686]; morin [PMID 24726691]; morphine [PMID 10534122, 11590188, 19070643, 19292871, 20600172, 20711699 and 1 more]; morphinone [PMID 17094451]; mycophenolic acid [PMID 16059982, 16505121, 21396949]; myo-inositol hexakisphosphate [PMID 11329530, 12540492, 14766669]; myricetin [PMID 15748703]; myricitrin [PMID 23639522]; myriocin [PMID 15596715, 16818650]; myristicin [PMID 24792648, 29174417]; n-propyl gallate [PMID 16756374]; nafcillin [PMID 30876886].
PTK2 is affected by naphthoquinone [PMID 20695460]; navitoclax [PMID 21652541, 38258067]; nebivolol [PMID 19330906]; nefazodone [PMID 22700542, 27288927]; nelfinavir [PMID 20105315]; neocuproine [PMID 29803612]; nevadensin [PMID 34635930]; nickel atom [PMID 20577783, 21376802, 23776134]; nickel dichloride [PMID 21843586, 23566959, 28774209]; nickel ferrite [PMID 21382431, 25966046]; nigericin [PMID 23430110]; nilotinib [PMID 23707608]; nimetazepam; nimodipine [PMID 22700542]; nitrazepam; nitric oxide [PMID 9388267, 9706149, 9755104, 10811113, 10828028, 12606818 and 4 more]; nitroprusside [PMID 16374551, 18311796, 20559625, 22178905, 22543296, 25678843]; nortriptyline [PMID 22700542]; ochratoxin A [PMID 15056805, 19562491, 25002221, 26314263, 27193732, 27422291 and 1 more]; octreotide [PMID 16601281]; okadaic acid [PMID 11099166, 16954443, 23335626, 26732598, 31926150]; oleamide [PMID 23747833]; oleandrin [PMID 24172227]; oleanolic acid [PMID 20005942]; organometallic compound [PMID 18760261, 21194614, 21501578, 24781711, 24946146, 26391003].
PTK2 is affected by organoplatinum compound [PMID 15603970]; orlistat [PMID 20805790, 21723078]; ouabain [PMID 11435898, 18247327, 20435043, 31436044]; oxaliplatin [PMID 19728331, 20708607, 30254294]; oxidopamine [PMID 18201823, 18675900, 19443200, 19780897, 19781563, 20040370 and 5 more]; oxotremorine M [PMID 10537051]; oxybuprocaine [PMID 27590991]; p-chloromercuribenzoic acid [PMID 26272509]; p-cresol [PMID 25668154]; p-cresol sulfate [PMID 31873818]; paclitaxel [PMID 10075725, 10430095, 10516758, 10733772, 10822281, 11716366 and 19 more]; palbociclib [PMID 22302033]; paracetamol [PMID 12005112, 17245372, 22230336, 24912781]; paraoxon [PMID 11032765, 17561261]; paraquat [PMID 11369509, 16310883, 17018646, 17324951, 17341480, 17561093 and 22 more]; parathion [PMID 11032765]; paroxetine [PMID 17174998]; patulin [PMID 19000704, 25577197, 26095701, 33577942]; pendimethalin [PMID 15064155]; pentachlorophenol [PMID 19766705, 30590774, 30905860]; pentetic acid [PMID 17169355]; pepstatin A [PMID 26853465]; perfluorooctane-1-sulfonic acid [PMID 22976841, 27413105, 29601859]; perfluorooctanoic acid [PMID 29601859]; perifosine [PMID 15781658].
PTK2 is affected by peroxynitrous acid [PMID 9441900, 19188863]; phenethyl caffeate [PMID 10741720, 32125059]; phenethyl isothiocyanate [PMID 16054126]; phenol [PMID 23776099]; phentolamine [PMID 22700542]; phenylarsine oxide [PMID 10515888, 10537051, 10569804, 19465042]; phenylephrine [PMID 31605733]; phenylmercury acetate [PMID 26272509, 27188386]; phenylmethanesulfonyl fluoride [PMID 11032765]; phorbol 13-acetate 12-myristate [PMID 10537051, 10569804, 12165276, 14610070, 17309078, 21515303 and 5 more]; phytosphingosine [PMID 17237268]; picolinic acid [PMID 19853652]; picoxystrobin [PMID 30818834, 33512557]; pinosylvin [PMID 23333577]; platycodin D [PMID 16631160, 18804340, 20412017, 25250884, 26184636, 27897231]; podophyllotoxin [PMID 21916509, 33722735]; poly(I:C) [PMID 19563882, 21418039]; polybromobiphenyl [PMID 19672399]; polycyclic arene [PMID 28710019]; polyphenol [PMID 12481898, 19490839, 24021570, 31995279]; polysaccharide [PMID 23911803]; potassium chromate [PMID 22079256]; potassium dichromate [PMID 14572611, 18547707, 21515038]; prazosin [PMID 26449523]; procyanidin B2 [PMID 21505870].
PTK2 is affected by prodigiosin [PMID 31077745]; progesterone [PMID 21933904, 23482746]; propafenone [PMID 22700542]; propamocarb [PMID 26812056]; propranolol [PMID 22700542]; prostaglandin D2 [PMID 15843042]; prostaglandin E2 [PMID 12837940, 16396944]; prostaglandin J2 [PMID 15843042]; prothiofos [PMID 15064155]; protoporphyrin [PMID 16051694]; psoralen [PMID 31364909]; pterostilbene [PMID 20152895, 23313376, 25341683]; puerarin [PMID 16055262, 18937077]; puromycin [PMID 14502240, 21244482]; pyrethrins [PMID 27939866]; pyridaben [PMID 30818834]; pyrimethamine [PMID 18593930, 22700542]; pyrogallol [PMID 19000662, 20191265]; pyrovalerone [PMID 28578026]; pyrroles [PMID 30543781]; pyrrolidine dithiocarbamate [PMID 12198114, 18671963, 30086653]; quercetin [PMID 12826665, 14750173, 15135307, 15538571, 15583868, 16118406 and 45 more]; quercitrin [PMID 25193878]; quinacrine [PMID 28720477, 35724837]; quinalphos [PMID 15064155].
PTK2 is affected by quinolines [PMID 15826604]; radicicol [PMID 12530016]; raloxifene hydrochloride [PMID 17654759, 17962382]; razoxane [PMID 10487526, 12714334]; reactive oxygen species [PMID 11213483, 16124896, 17888894, 19464277, 22440610, 22710416 and 2 more]; regorafenib [PMID 30801954]; ribavirin [PMID 12760867]; rifampicin [PMID 11958592, 12645856, 17936189]; rigosertib [PMID 21812421, 24471873]; rimonabant [PMID 29410032]; risperidone [PMID 22700542]; ritonavir [PMID 10551732]; roflumilast [PMID 33757793]; romidepsin [PMID 15014036]; rosuvastatin calcium [PMID 21478229]; rotenone [PMID 11078377, 11078378, 12177198, 12496265, 14622122, 14976342 and 26 more]; rottlerin [PMID 19662097, 22410117]; rubimaillin [PMID 19716835]; rutin [PMID 24726691]; safrole [PMID 21591240]; salsolinol [PMID 17996985]; salubrinal [PMID 19735704, 20929985, 28986289]; sanguinarine [PMID 19135517, 19346183, 20150630, 22215411, 24345465]; sappanchalcone [PMID 21963806]; scopoletin [PMID 34979142].
PTK2 is affected by selenic acid [PMID 21215776, 22366233]; selenomethionine [PMID 21215776]; seliciclib [PMID 16140939]; senecionine [PMID 29458164]; serotonin [PMID 24650663]; sertraline [PMID 24865413]; sesquiterpene [PMID 18070620]; sevoflurane [PMID 16678324, 37494465]; sibutramine [PMID 27838152]; sildenafil citrate [PMID 20884855]; silibinin [PMID 21969006, 25903262]; silicon dioxide [PMID 19022359, 22245848, 25351596]; silver molecular entity [PMID 21182908, 35385781]; simvastatin [PMID 11868908, 12438947, 12557325, 14527821, 15200425, 15705602 and 10 more]; sirolimus [PMID 14502240, 15571967, 15782132, 19373661, 20138251, 30236763 and 1 more]; sirtinol [PMID 20697895, 23881456, 28851138]; sodium arsenite [PMID 12016162, 16447264, 16614167, 16973625, 17202112, 17645694 and 21 more]; sodium benzoate [PMID 11329530, 12540492]; sodium chloride [PMID 23634900]; sodium chromate [PMID 19839025]; sodium cyanate [PMID 28400100]; sodium dichromate [PMID 18544562, 19556603, 20298709]; sodium fluoride [PMID 18696052, 19852076, 21340527, 23578390, 27871895]; sophoraflavanone B [PMID 17716812]; sorafenib [PMID 19770576, 21293487, 21360571, 25416439, 26409325].
PTK2 is affected by spermidine [PMID 21349322]; spiro compound [PMID 25320076]; spironolactone [PMID 22700542]; spiruchostatin B [PMID 25078973]; staurosporine [PMID 10663630, 11296547, 12871656, 14642398, 15909127, 16225760 and 28 more]; stilbenoid [PMID 22293408, 23059970, 25063218, 25980588]; styrene oxide [PMID 11929631, 12663515, 17662326, 19666080]; sulfasalazine [PMID 12381674, 16322111, 17051331, 19473188]; sulfonamide [PMID 15826604]; sulforaphane [PMID 19780897, 23518299, 25933243, 26833863, 29407470]; sulindac [PMID 12017300, 15713900, 15946692, 18281123]; sulindac sulfide [PMID 10741720, 11051267, 12414664, 16886631, 20371263]; sulindac sulfone [PMID 11051267]; tacrolimus hydrate [PMID 12871656, 15548389]; tamoxifen [PMID 8650195, 12810152, 14975756, 14990993, 16924424, 19672399 and 4 more]; tanespimycin [PMID 15993848, 18194434, 19913524, 24189122]; tapentadol [PMID 27317026]; taurodeoxycholic acid [PMID 12773247]; tazarotene [PMID 16196285]; temozolomide [PMID 19363609, 20654599, 24126416, 26911376]; teprenone [PMID 34732784]; terbinafine [PMID 17172416]; terbutaline [PMID 12826277]; terpene [PMID 24073415]; tert-butyl hydroperoxide [PMID 12406338, 15336504, 15496407, 15611089, 17419000, 19647727 and 1 more].
PTK2 is affected by testosterone [PMID 12554777, 16038899, 16892055]; tetrachloro-1,4-benzoquinone [PMID 30905860]; tetrachlorocatechol [PMID 19766705]; tetrachloroethene [PMID 23559643]; tetrachlorohydroquinone [PMID 30905860]; tetradifon [PMID 26139245]; tetralin [PMID 15737489]; thalidomide [PMID 14682394, 15067094]; thapsigargin [PMID 10899114, 12198651, 12871656, 16018998, 16357177, 16388830 and 7 more]; theophylline [PMID 14634331]; thiazoles [PMID 19014919]; thimerosal [PMID 12140745, 15869795, 16273274, 16649253, 17698513]; thiopental [PMID 16129983, 18218830]; thioridazine [PMID 21035837]; thiosemicarbazone [PMID 20931265, 24946146]; thiourea [PMID 29803612]; thymidine [PMID 11570579, 16419169]; thymoquinone [PMID 29981725]; tibolone [PMID 16720731]; ticlopidine [PMID 22700542]; tipifarnib [PMID 15728126]; titanium dioxide [PMID 19783790, 20381595, 20541599, 23044362, 30320338, 30626778 and 1 more]; tofacitinib [PMID 22348037]; tolclofos-methyl [PMID 15064155]; topotecan [PMID 16516327, 19812371, 20457140, 30818834].
PTK2 is affected by triacsin C [PMID 16704987]; triamcinolone [PMID 11734450]; trichloroethene [PMID 22245669, 23559643]; trichostatin A [PMID 15103026, 15781658, 17019711, 22626855, 24935251, 26768552 and 1 more]; trifloxystrobin [PMID 30818834]; trifluridine [PMID 30818834]; triphenyl phosphate [PMID 26778350]; tris(picolinato)chromium [PMID 19376147]; troglitazone [PMID 11218074, 14508522, 17363128, 18407589, 22700542]; trovafloxacin [PMID 24097668, 25748550, 30876886]; tunicamycin [PMID 12871656, 16357177, 16388830, 19028522, 19735704, 20886113]; tyrphostin AG 1478 [PMID 25841994, 32325111]; ubiquinones [PMID 24732427]; umbelliferone [PMID 34979142]; uranium atom [PMID 15672453]; ursodeoxycholic acid [PMID 16432164, 19728331, 21146893, 22178905]; ursolic acid [PMID 19329757, 20005942]; usnic acid [PMID 22285236, 25078063, 25870318]; valinomycin [PMID 28157593]; valproic acid [PMID 15103026, 17088416, 19101580, 21507255, 21771726, 23179753 and 7 more]; valsartan [PMID 12846741]; vanadium molecular entity [PMID 26391003]; vandetanib [PMID 23799852]; vincaleukoblastine [PMID 28086195]; vorinostat [PMID 10597302, 15173093, 15514602, 15574791, 15781658, 16153448 and 13 more].
PTK2 is affected by wogonin [PMID 20570612]; wortmannin [PMID 10537051, 15142122, 16038899, 25002221]; xanthohumol [PMID 26297991, 27317025, 30240731]; ytterbium [PMID 19632212]; zearalenone [PMID 19541794, 19705349, 24530352]; zebularine [PMID 23320119]; zerumbone [PMID 28987329]; zidovudine [PMID 16601281, 17943461]; zileuton [PMID 22700542]; zinc dichloride [PMID 16624386]; zinc oxide [PMID 22112499, 25680694, 27544635]; zinc protoporphyrin [PMID 16051694, 25003661, 27375190, 28025122]; zinc pyrithione [PMID 20151177, 21557991]; zinc sulfate [PMID 20096349]; zineb [PMID 17189834]; ziram [PMID 20842346, 22159898]; zoledronic acid [PMID 12796698, 12933798, 17070308, 18025282, 19036117, 19825521 and 2 more].
PTK2 is in a complex with G3BP1; RORA.